A biochemical reaction

Equation:
1-Alkyl-sn-glycero-3-phosphoethanolamine + H2O <=> 1-Alkyl-sn-glycero-3-phosphate + Ethanolamine

Compounds:
  H2O (C00001, H2O)
  Ethanolamine (C00189, C2H7NO)
  1-Alkyl-sn-glycero-3-phosphate (C03968, C3H8O6PR)
  1-Alkyl-sn-glycero-3-phosphoethanolamine (C04476, C5H13NO6PR)

Substrate-product pairs:
  Ethanolamine / 1-Alkyl-sn-glycero-3-phosphoethanolamine (RC00017)
  1-Alkyl-sn-glycero-3-phosphate / 1-Alkyl-sn-glycero-3-phosphoethanolamine (RC00425)

Name of this reaction: 1-alkyl-sn-glycero-3-phosphoethanolamine ethanolaminehydrolase
KEGG reaction R04362

Enzymes:
  alkylglycerophosphoethanolamine phosphodiesterase (EC 3.1.4.39)

Cross-references:
  RHEA: 15968
